Nogales2020 - Genome-scale metabolic network of Pseudomonas putida (iJN1462) (BioModels BIOMD0000001093): Transport reactions (part 1 of 7)
Organism: Pseudomonas putida
826 reactions and 461 genes.
The model assigns no subsystems; reactions are grouped by the KEGG pathway of their KEGG reaction, so a group may be only a fragment of its pathway.

reaction | equation | compartment | EC | gene rule | PMID
13DAMPPtex: 1 3 Diaminopropane transport via diffusion  extracellular to periplasm | 1 3 Diaminopropane [extracellular space] <-> 1 3 Diaminopropane [periplasm] | several | - | - | -
13DAMPPabcpp: 1 3 diaminopromane transport via ABC system  periplasm | 1 3 Diaminopropane [periplasm] + ATP [cytosol] + H2O [cytosol] -> 1 3 Diaminopropane [cytosol] + ADP [cytosol] + H+ [cytosol] + Phosphate [cytosol] | several | - | - | -
25DKGLCNtex: 2 5 diketo D gluconate transport via diffusion  extracellular to periplasm | 2,5-diketo-D-gluconate [extracellular space] <-> 2,5-diketo-D-gluconate [periplasm] | several | - | - | -
25DKGLCNt2rpp: 2 5 diketo D gluconate transport via proton symport  reversible  periplasm | 2,5-diketo-D-gluconate [periplasm] + H+ [periplasm] <-> 2,5-diketo-D-gluconate [cytosol] + H+ [cytosol] | several | - | - | -
26DAHtex: Meso-2,6-Diaminoheptanedioate transport via diffusion (extracellular to periplasm) | Meso-2,6-Diaminoheptanedioate [extracellular space] <-> Meso-2,6-Diaminoheptanedioate [periplasm] | several | - | - | -
DAPabcpp: M-diaminopimelic acid ABC transport (periplasm) | Meso-2,6-Diaminoheptanedioate [periplasm] + ATP [cytosol] + H2O [cytosol] -> Meso-2,6-Diaminoheptanedioate [cytosol] + ADP [cytosol] + H+ [cytosol] + Phosphate [cytosol] | several | - | - | -
2AGPE160tipp: 2-Acyl-sn-glycero-3-phosphoethanolamine (n-C16:0) transporter via facilitated diffusion (periplasm) | 2-Acyl-sn-glycero-3-phosphoethanolamine (n-C16:0) [periplasm] -> 2-Acyl-sn-glycero-3-phosphoethanolamine (n-C16:0) [cytosol] | several | - | PP_1700 | -
2AGPE161tipp: 2-Acyl-sn-glycero-3-phosphoethanolamine (n-C16:1) transporter via facilitated diffusion (periplasm) | 2-Acyl-sn-glycero-3-phosphoethanolamine (n-C16:1) [periplasm] -> 2-Acyl-sn-glycero-3-phosphoethanolamine (n-C16:1) [cytosol] | several | - | PP_1700 | -
2AGPE180tipp: 2-Acyl-sn-glycero-3-phosphoethanolamine (n-C18:0) transporter via facilitated diffusion (periplasm) | 2-Acyl-sn-glycero-3-phosphoethanolamine (n-C18:0) [periplasm] -> 2-Acyl-sn-glycero-3-phosphoethanolamine (n-C18:0) [cytosol] | several | - | PP_1700 | -
2AGPE181tipp: 2-Acyl-sn-glycero-3-phosphoethanolamine (n-C18:1) transporter via facilitated diffusion (periplasm) | 2-Acyl-sn-glycero-3-phosphoethanolamine (n-C18:1) [periplasm] -> 2-Acyl-sn-glycero-3-phosphoethanolamine (n-C18:1) [cytosol] | several | - | PP_1700 | -
2AGPG160tipp: 2-Acyl-sn-glycero-3-phosphoglycerol (n-C16:0) transporter via facilitated diffusion (periplasm) | 2-Acyl-sn-glycero-3-phosphoglycerol (n-C16:0) [periplasm] -> 2-Acyl-sn-glycero-3-phosphoglycerol (n-C16:0) [cytosol] | several | - | PP_1700 | -
2AGPG161tipp: 2-Acyl-sn-glycero-3-phosphoglycerol (n-C16:1) transporter via facilitated diffusion (periplasm) | 2-Acyl-sn-glycero-3-phosphoglycerol (n-C16:1) [periplasm] -> 2-Acyl-sn-glycero-3-phosphoglycerol (n-C16:1) [cytosol] | several | - | PP_1700 | -
2AGPG180tipp: 2-Acyl-sn-glycero-3-phosphoglycerol (n-C18:0) transporter via facilitated diffusion (periplasm) | 2-Acyl-sn-glycero-3-phosphoglycerol (n-C18:0) [periplasm] -> 2-Acyl-sn-glycero-3-phosphoglycerol (n-C18:0) [cytosol] | several | - | PP_1700 | -
2AGPG181tipp: 2-Acyl-sn-glycero-3-phosphoglycerol (n-C18:1) transporter via facilitated diffusion (periplasm) | 2-Acyl-sn-glycero-3-phosphoglycerol (n-C18:1) [periplasm] -> 2-Acyl-sn-glycero-3-phosphoglycerol (n-C18:1) [cytosol] | several | - | PP_1700 | -
2DHGLCNtex: Ketogluconate transport via diffusion  extracellular to periplasm | 2-Dehydro-D-gluconate [extracellular space] <-> 2-Dehydro-D-gluconate [periplasm] | several | - | - | -
2DHGLCNkt_tpp: 2 ketogluconate transporter | 2-Dehydro-D-gluconate [periplasm] + H+ [periplasm] -> 2-Dehydro-D-gluconate [cytosol] + H+ [cytosol] | several | - | kguT [PP_3377] | -
GAD2ktpp: Gluconate 2 dehydrogenase  periplasm | D-Gluconate [periplasm] + Ubiquinone-8 [cytosol] <-> 2-Dehydro-D-gluconate [periplasm] + Ubiquinol-8 [cytosol] | several | - | PP_3382 and PP_3383 and PP_3384 | -
34DHCINMtex: DHCINM transport via diffusion  extracellular to periplasm | 3,4-Dihydroxy-trans-cinnamate [extracellular space] <-> 3,4-Dihydroxy-trans-cinnamate [periplasm] | several | - | - | -
34DHCINMtpp: DHCINM transport via diffusion   periplasm | 3,4-Dihydroxy-trans-cinnamate [periplasm] <-> 3,4-Dihydroxy-trans-cinnamate [cytosol] | several | - | - | -
34DHPHEtex: 3 4 Dihydroxy L phenylalanine transport | 3,4-Dihydroxy-L-phenylalanine [extracellular space] <-> 3,4-Dihydroxy-L-phenylalanine [periplasm] | several | - | - | -
34DHPHEtpp: 3 4 Dihydroxy L phenylalanine transport | 3,4-Dihydroxy-L-phenylalanine [periplasm] + H+ [periplasm] -> 3,4-Dihydroxy-L-phenylalanine [cytosol] + H+ [cytosol] | several | - | - | -
ACONCtex: Cisaconitat transport via diffusion extracellular to periplasm | Cis-Aconitate [extracellular space] <-> Cis-Aconitate [periplasm] | several | - | opdH [PP_1419] or PP_2058 | -
ACONCt4pp: Citrate transport via sodium symport  periplasm | Cis-Aconitate [periplasm] + Sodium [periplasm] -> Cis-Aconitate [cytosol] + Sodium [cytosol] | several | - | PP_1416 and PP_1417 and PP_1418 | -
ACSERtex: O-Acetyl-L-serine transport via diffusion (extracellular to periplasm) | O-Acetyl-L-serine [extracellular space] <-> O-Acetyl-L-serine [periplasm] | several | - | - | -
ACSERtpp: O-Acetyl-L-serine export via facilitated transport | O-Acetyl-L-serine [cytosol] -> O-Acetyl-L-serine [periplasm] | several | - | eamA [PP_2872] | -
ALGSex1: Alginate secretion  AlgE dependent | Beta 1 4 glycosidic 4 beta D mannuronic 1L guluronic acid [periplasm] -> Beta 1 4 glycosidic 4 beta D mannuronic 1L guluronic acid [extracellular space] | several | - | algE [PP_1284] | -
ALGSex10: Alginate secretion  AlgE dependent | Alginate 1 units of acetylated D mannuronate and 4 units ofL guluronate [periplasm] -> Alginate 1 units of acetylated D mannuronate and 4 units ofL guluronate [extracellular space] | several | - | algE [PP_1284] | -
ALGSex11: Alginate secretion  AlgE dependent | D Mannuronate [periplasm] -> D Mannuronate [extracellular space] | several | - | algE [PP_1284] | -
ALGSex12: Alginate secretion  AlgE dependent | Dimmer of D mannuronate [periplasm] -> Dimmer of D mannuronate [extracellular space] | several | - | algE [PP_1284] | -
ALGSex13: Alginate secretion  AlgE dependent | Trimmer of D mannuronate [periplasm] -> Trimmer of D mannuronate [extracellular space] | several | - | algE [PP_1284] | -
ALGSex2: Alginate secretion  AlgE dependent | Beta 1 4 glycosidic 3 beta D mannuronic 2L guluronic acid [periplasm] -> Beta 1 4 glycosidic 3 beta D mannuronic 2L guluronic acid [extracellular space] | several | - | algE [PP_1284] | -
ALGSex3: Alginate secretion  AlgE dependent | Beta 1 4 glycosidic 2 beta D mannuronic 3L guluronic acid [periplasm] -> Beta 1 4 glycosidic 2 beta D mannuronic 3L guluronic acid [extracellular space] | several | - | algE [PP_1284] | -
ALGSex4: Alginate secretion  AlgE dependent | Beta 1 4 glycosidic 1 beta D mannuronic 4L guluronic acid [periplasm] -> Beta 1 4 glycosidic 1 beta D mannuronic 4L guluronic acid [extracellular space] | several | - | algE [PP_1284] | -
ALGSex5: Alginate secretion  AlgE dependent | Prealginate KT2440 beta 1 4 linked copolymers of bL guluronic acid 5 units [periplasm] -> Prealginate KT2440 beta 1 4 linked copolymers of bL guluronic acid 5 units [extracellular space] | several | - | algE [PP_1284] | -
ALGSex7: Alginate secretion  AlgE dependent | Alginate 4 units of acetylated D mannuronate and one unit ofL guluronate [periplasm] -> Alginate 4 units of acetylated D mannuronate and one unit ofL guluronate [extracellular space] | several | - | algE [PP_1284] | -
ALGSex8: Alginate secretion  AlgE dependent | Alginate 3 units of acetylated D mannuronate and 2 units ofL guluronate [periplasm] -> Alginate 3 units of acetylated D mannuronate and 2 units ofL guluronate [extracellular space] | several | - | algE [PP_1284] | -
ALGSex9: Alginate secretion  AlgE dependent | Alginate 2 units of acetylated D mannuronate and 3 units ofL guluronate [periplasm] -> Alginate 2 units of acetylated D mannuronate and 3 units ofL guluronate [extracellular space] | several | - | algE [PP_1284] | -
ALLTNtex: Allantoin transport via diffusion (extracellular to periplasm) | Allantoin [extracellular space] <-> Allantoin [periplasm] | several | - | - | -
ALLTNt2rpp: Allantoin transport in via proton symport (periplasm) | Allantoin [periplasm] + H+ [periplasm] <-> Allantoin [cytosol] + H+ [cytosol] | several | - | PP_4309 | -
ARBTNtonex: Aerobactin transport via ton system (extracellular) | Aerobactin [extracellular space] + H+ [periplasm] -> Aerobactin [periplasm] + H+ [cytosol] | several | - | PP_2193 and (exbB [PP_5306] and exbD [PP_5307] and tonB [PP_5308]) | -
ARBTNabcpp: Aerobactin transport via ABC system (periplasm) | Aerobactin [periplasm] + ATP [cytosol] + H2O [cytosol] -> ADP [cytosol] + Aerobactin [cytosol] + H+ [cytosol] + Phosphate [cytosol] | several | - | (PP_2417 and PP_2416 and PP_2418) or ((PP_2593 or fatD [PP_2594]) and PP_2592 and fatB [PP_2591]) | -
ARBTNtpp: Aerobactin secretion (to periplasm) | Aerobactin minus Fe3 [cytosol] + H+ [periplasm] -> Aerobactin minus Fe3 [periplasm] + H+ [cytosol] | several | - | - | -
ARBTNtex: Aerobactin secretion (to extracellular) | Aerobactin minus Fe3 [periplasm] + H+ [periplasm] -> Aerobactin minus Fe3 [extracellular space] + H+ [cytosol] | several | - | - | -
ARBt3ipp: L-arabinose transport via proton antiport (periplasm) | L-Arabinose [cytosol] + H+ [periplasm] -> L-Arabinose [periplasm] + H+ [cytosol] | several | - | sotB [PP_2428] | -
ARGtex: L-arginine transport via diffusion (extracellular to periplasm) | L-Arginine [extracellular space] <-> L-Arginine [periplasm] | several | - | oprD [PP_1206] | -
ARGORNt7pp: Arginine/ornithine antiporter (periplasm) | L-Arginine [periplasm] + Ornithine [cytosol] <-> L-Arginine [cytosol] + Ornithine [periplasm] | several | - | arcD-I [PP_1002] or arcD-II [PP_1003] | -
BIOMASS_KT2440_Core2: Biomass P putida KT2440  aa DNA RNA ATP murein FA ions | 0.000223 10-Formyltetrahydrofolate [cytosol] + 0.000223 [2Fe-2S] iron-sulfur cluster [cytosol] + 0.000223 [4Fe-4S] iron-sulfur cluster [cytosol] + 0.000223 5-Methyltetrahydrofolate [cytosol] + 0.000279 Acetyl-CoA [cytosol] + 0.598267 L-Alanine [cytosol] + 0.000223 S-Adenosyl-L-methionine [cytosol] + 0.354251 L-Arginine [cytosol] + 0.158931 L-Asparagine [cytosol] + 0.284685 L-Aspartate [cytosol] + 46.9189 ATP [cytosol] + 0.000223 Biotinyl 5 AMP [cytosol] + 0.004226 Calcium [cytosol] + 0.000223 Chorismate [cytosol] + 0.004226 Chloride [cytosol] + 0.000167 CoA [cytosol] + 0.002817 Co2+ [cytosol] + 0.159783 CTP [cytosol] + 0.002817 Copper [cytosol] + 0.055652 L-Cysteine [cytosol] + 0.010804 DATP [cytosol] + 0.01721 DCTP [cytosol] + 0.017423 DGTP [cytosol] + 0.010854 DTTP [cytosol] + 0.000223 FAD [cytosol] + 0.00634 Fe2+ [cytosol] + 0.00634 Iron (Fe3+) [cytosol] + 0.251507 L-Glutamine [cytosol] + 0.301809 L-Glutamate [cytosol] + 0.431309 Glycine [cytosol] + 0.210704 GTP [cytosol] + 41.3974 H2O [cytosol] + 0.000223 Heme O [cytosol] + 0.126289 L-Histidine [cytosol] + 0.244551 L-Isoleucine [cytosol] + 0.158509 Potassium [cytosol] + 0.628769 L-Leucine [cytosol] + 3e-06 Lipoate (protein bound) [cytosol] + 0.180336 L-Lysine [cytosol] + 3.1e-05 Malonyl CoA [cytosol] + 0.122008 L-Methionine [cytosol] + 0.007044 Magnesium [cytosol] + 0.000223 5,10-Methylenetetrahydrofolate [cytosol] + 0.002817 Molybdate [cytosol] + 0.012699 Two disacharide linked murein units, pentapeptide crosslinked tetrapeptide (A2pm->D-ala) (middle of chain) [periplasm] + 0.003522 Sodium [cytosol] + 0.001786 NAD+ [cytosol] + 4.4e-05 NADH [cytosol] + 0.000111 NADP+ [cytosol] + 0.000335 NADPH [cytosol] + 0.010567 Ammonium [cytosol] + 0.002817 Nickel [cytosol] + 0.00858 Phosphatidylethanolamine (dihexadecanoyl, n-C16:0) [cytosol] + 0.042623 Phosphatidylethanolamine (dihexadec-9enoyl, n-C16:1) [cytosol] + 0.002855 Phosphatidylethanolamine (dioctadecanoyl, n-C18:0) [cytosol] + 0.019426 Phosphatidylethanolamine (dioctadec-11-enoyl, n-C18:1) [cytosol] + 0.004743 Phosphatidylglycerol (dihexadecanoyl, n-C16:0) [cytosol] + 0.023561 Phosphatidylglycerol (dihexadec-9-enoyl, n-C16:1) [cytosol] + 0.001578 Phosphatidylglycerol (dioctadecanoyl, n-C18:0) [cytosol] + 0.010738 Phosphatidylglycerol (dioctadec-11-enoyl, n-C18:1) [cytosol] + 0.191038 L-Phenylalanine [cytosol] + 0.000223 Protoheme [cytosol] + 0.011635 Phospho 6 heptosyl 1 3 ethanolaminephosphate 2 phospho 4 heptosyl 1 5 kdo2 lipidA [cytosol] + 0.26328 L-Proline [cytosol] + 0.03327 Putrescine [cytosol] + 0.000223 Pyridoxal 5'-phosphate [cytosol] + 0.000223 Ubiquinol-8 [cytosol] + 0.000223 Riboflavin [cytosol] + 0.301274 L-Serine [cytosol] + 0.000223 Siroheme [cytosol] + 0.003522 Sulfate [cytosol] + 9.8e-05 Succinyl-CoA [cytosol] + 0.000223 5,6,7,8-Tetrahydrofolate [cytosol] + 0.256324 L-Threonine [cytosol] + 0.077592 L-Tryptophan [cytosol] + 0.135921 L-Tyrosine [cytosol] + 5.5e-05 Undecaprenyl diphosphate [cytosol] + 0.143215 UTP [cytosol] + 0.389034 L-Valine [cytosol] + 0.002817 Zinc [cytosol] -> 46.7502 ADP [cytosol] + 46.7502 H+ [cytosol] + 46.7467 Phosphate [cytosol] + 0.73868 Diphosphate [cytosol] | several | - | - | -
BIOMASS_KT2440_WT3: Biomass P putida KT2440  aa DNA RNA ATP murein FA ions soluble | 0.000223 10-Formyltetrahydrofolate [cytosol] + 0.000223 [2Fe-2S] iron-sulfur cluster [cytosol] + 0.000223 [4Fe-4S] iron-sulfur cluster [cytosol] + 0.000223 5-Methyltetrahydrofolate [cytosol] + 0.000279 Acetyl-CoA [cytosol] + 0.000223 Adenosylcobalamin [cytosol] + 0.598267 L-Alanine [cytosol] + 0.000223 S-Adenosyl-L-methionine [cytosol] + 0.354251 L-Arginine [cytosol] + 0.158931 L-Asparagine [cytosol] + 0.284685 L-Aspartate [cytosol] + 46.9189 ATP [cytosol] + 0.000223 Bis-molybdopterin guanine dinucleotide [cytosol] + 0.000223 Biotinyl 5 AMP [cytosol] + 0.004226 Calcium [cytosol] + 0.000223 Chorismate [cytosol] + 0.004226 Chloride [cytosol] + 1.8e-05 Cardiolipin (tetratetradecanoyl, n-C14:0) [periplasm] + 0.000578 Cardiolipin (tetrahexadecanoyl, n-C16:0) [periplasm] + 0.002873 Cardiolipin (tetrahexadec-9-enoyl, n-C16:1) [periplasm] + 0.000192 Cardiolipin (tetraoctadecanoyl, n-C18:0) [periplasm] + 0.001309 Cardiolipin (tetraoctadec-11-enoyl, n-C18:1) [periplasm] + 0.000167 CoA [cytosol] + 0.002817 Co2+ [cytosol] + 0.00041 Cyclopropane phosphatidylethanolamine (dihexadec-9,10-cyclo-anoyl, n-C16:0 cyclo) [cytosol] + 0.000226 Cyclopropane phosphatidylglycerol (dihexadec-9,10-cyclo-anoyl, n-C16:0 cyclo) [cytosol] + 0.159783 CTP [cytosol] + 0.002817 Copper [cytosol] + 0.055652 L-Cysteine [cytosol] + 0.010804 DATP [cytosol] + 0.01721 DCTP [cytosol] + 0.017423 DGTP [cytosol] + 0.010854 DTTP [cytosol] + 0.000223 FAD [cytosol] + 0.00634 Fe2+ [cytosol] + 0.00634 Iron (Fe3+) [cytosol] + 0.251507 L-Glutamine [cytosol] + 0.301809 L-Glutamate [cytosol] + 0.431309 Glycine [cytosol] + 0.000223 Reduced glutathione [cytosol] + 0.210704 GTP [cytosol] + 41.3974 H2O [cytosol] + 0.000223 Heme O [cytosol] + 0.126289 L-Histidine [cytosol] + 0.244551 L-Isoleucine [cytosol] + 0.158509 Potassium [cytosol] + 0.628769 L-Leucine [cytosol] + 0.000223 Lipoate (protein bound) [cytosol] + 0.008696 Lipopolysacharide LPS from P putida KT2440 [extracellular space] + 0.180336 L-Lysine [cytosol] + 3.1e-05 Malonyl CoA [cytosol] + 0.122008 L-Methionine [cytosol] + 0.007044 Magnesium [cytosol] + 0.000223 5,10-Methylenetetrahydrofolate [cytosol] + 0.002817 Manganese [cytosol] + 0.002817 Molybdate [cytosol] + 0.000223 Molybdopterin guanine dinucleotide [cytosol] + 0.001979 Two linked disacharide tripeptide murein units (uncrosslinked, middle of chain) [periplasm] + 0.000326 Two disacharide linked murein units, tripeptide crosslinked tetrapeptide (A2pm->D-ala) (middle of chain) [periplasm] + 0.007917 Two linked disacharide tetrapeptide murein units (uncrosslinked, middle of chain) [periplasm] + 0.002941 Two disacharide linked murein units, tetrapeptide corsslinked tetrapeptide (A2pm->D-ala) (middle of chain) [periplasm] + 6.6e-05 Three disacharide linked murein units (tetrapeptide crosslinked tetrapeptide (A2pm->D-ala) & tetrapeptide corsslinked tetrapeptide (A2pm->D-ala)) (middle of chain) [periplasm] + 0.003522 Sodium [cytosol] + 0.001786 NAD+ [cytosol] + 4.4e-05 NADH [cytosol] + 0.000111 NADP+ [cytosol] + 0.000335 NADPH [cytosol] + 0.010567 Ammonium [cytosol] + 0.002817 Nickel [cytosol] + 0.000251 Phosphatidylethanolamine (ditetradecanoyl, n-C14:0) [cytosol] + 0.007882 Phosphatidylethanolamine (dihexadecanoyl, n-C16:0) [cytosol] + 0.039155 Phosphatidylethanolamine (dihexadec-9enoyl, n-C16:1) [cytosol] + 0.002622 Phosphatidylethanolamine (dioctadecanoyl, n-C18:0) [cytosol] + 0.017845 Phosphatidylethanolamine (dioctadec-11-enoyl, n-C18:1) [cytosol] + 0.000138 Phosphatidylglycerol (ditetradecanoyl, n-C14:0) [cytosol] + 0.004354 Phosphatidylglycerol (dihexadecanoyl, n-C16:0) [cytosol] + 0.021632 Phosphatidylglycerol (dihexadec-9-enoyl, n-C16:1) [cytosol] + 0.001449 Phosphatidylglycerol (dioctadecanoyl, n-C18:0) [cytosol] + 0.009859 Phosphatidylglycerol (dioctadec-11-enoyl, n-C18:1) [cytosol] + 0.191038 L-Phenylalanine [cytosol] + 0.000223 Protoheme [cytosol] + 0.000223 Reduced pyrroloquinoline-quinone [cytosol] + 0.26328 L-Proline [cytosol] + 0.03327 Putrescine [cytosol] + 0.000223 Pyridoxal 5'-phosphate [cytosol] + 0.000223 Pyoverdine P putida specific [extracellular space] + 0.000223 Ubiquinol-8 [cytosol] + 0.000223 Riboflavin [cytosol] + 0.301274 L-Serine [cytosol] + 0.000223 Siroheme [cytosol] + 0.003522 Sulfate [cytosol] + 9.8e-05 Succinyl-CoA [cytosol] + 0.000223 5,6,7,8-Tetrahydrofolate [cytosol] + 0.000223 Tetrahydromonapterin [cytosol] + 0.000223 Thiamine diphosphate [cytosol] + 0.256324 L-Threonine [cytosol] + 0.077592 L-Tryptophan [cytosol] + 0.135921 L-Tyrosine [cytosol] + 5.5e-05 Undecaprenyl diphosphate [cytosol] + 0.143215 UTP [cytosol] + 0.389034 L-Valine [cytosol] + 0.002817 Zinc [cytosol] -> 46.7502 ADP [cytosol] + 46.7502 H+ [cytosol] + 46.7467 Phosphate [cytosol] + 0.73868 Diphosphate [cytosol] | several | - | - | -
ORNabcpp: Ornithine transport via ABC system (periplasm) | ATP [cytosol] + H2O [cytosol] + Ornithine [periplasm] -> ADP [cytosol] + H+ [cytosol] + Ornithine [cytosol] + Phosphate [cytosol] | several | 3.6.3.21 | (hisP [PP_4483] and hisM [PP_4484] and hisQ [PP_4485] and argT [PP_4486]) or (PP_0280 and PP_0281 and artJ [PP_0282] and aotP [PP_0283]) | -
ORNtex: Ornithine transport via diffusion (extracellular to periplasm) | Ornithine [extracellular space] <-> Ornithine [periplasm] | several | - | - | -
ARGabcpp: L-arginine transport via ABC system (periplasm) | L-Arginine [periplasm] + ATP [cytosol] + H2O [cytosol] -> ADP [cytosol] + L-Arginine [cytosol] + H+ [cytosol] + Phosphate [cytosol] | several | 3.6.3.21 | (hisP [PP_4483] and hisM [PP_4484] and hisQ [PP_4485] and argT [PP_4486]) or (yhdW [PP_1297] and yhdY [PP_1299] and yhdZ [PP_1300] and yhdX [PP_1298]) | -
ARGt2pp: L lysine transport in via proton symport  periplasm | L-Arginine [periplasm] + H+ [periplasm] -> L-Arginine [cytosol] + H+ [cytosol] | several | - | rocE [PP_3727] | -
ASNtex: L-asparagine transport via diffusion (extracellular to periplasm) | L-Asparagine [extracellular space] <-> L-Asparagine [periplasm] | several | - | - | -
ASO3t2pp: Arsenite transporter via proton antiport  periplasm | Arsenite [cytosol] + H+ [periplasm] -> Arsenite [periplasm] + H+ [cytosol] | several | - | arsB-I [PP_1929] or arsB-II [PP_2717] | -
ASO3tex: Arsenite transport via diffusion (extracellular to periplasm) | Arsenite [extracellular space] <-> Arsenite [periplasm] | several | - | - | -
ASO4tex: Arsenate transporter (extracellular to periplasm) | Arsenate [extracellular space] <-> Arsenate [periplasm] | several | - | - | -
ASO4rt2rpp: Arsenate reversible transport via symport (periplasm) | Arsenate [periplasm] + H+ [periplasm] -> Arsenate [cytosol] + H+ [cytosol] | several | - | pitB [PP_1373] or PP_4103 | -
BZtex: Benzoate transport via diffusion (extracellular to periplasm) | Benzoate [extracellular space] <-> Benzoate [periplasm] | several | - | nicP-I [PP_3168] | -
BZt1pp: Benzoate transport in via proton symport (periplasm) | Benzoate [periplasm] + H+ [periplasm] <-> Benzoate [cytosol] + H+ [cytosol] | several | - | benK [PP_3165] | -
BZt2_pp: Benzoate transport in via proton symport  2H | Benzoate [periplasm] + 2 H+ [periplasm] -> Benzoate [cytosol] + 2 H+ [cytosol] | several | - | dctA-I [PP_1188] | -
CA2tex: Calcium (Ca+2) transport via diffusion (extracellular to periplasm) | Calcium [extracellular space] <-> Calcium [periplasm] | several | 3.6.3.8 | - | -
CAt6pp: Calcium / sodium antiporter (1:1) | Calcium [cytosol] + Sodium [periplasm] <-> Calcium [periplasm] + Sodium [cytosol] | several | - | PP_0928 | -
CARNtex: L Carnosine transport via diffusion  extracellular to periplasm | L-Carnosine [extracellular space] <-> L-Carnosine [periplasm] | several | - | opdP [PP_0883] | -
CARNabcpp: Carnosine transport via ABC system  periplasm | ATP [cytosol] + L-Carnosine [periplasm] + H2O [cytosol] -> ADP [cytosol] + L-Carnosine [cytosol] + H+ [cytosol] + Phosphate [cytosol] | several | - | (dppA-I [PP_0882] or dppA-II [PP_0884] or dppA-III [PP_0885]) and dppB [PP_0881] and dppC [PP_0880] and dppD [PP_0879] and dppF [PP_0878] | -
CATECHOLtex: Catechol transport via diffusion  extracellular to periplasm | Catechol [extracellular space] <-> Catechol [periplasm] | several | - | - | -
CATECHOLtpp: Catechol transport via diffusion   periplasm | Catechol [periplasm] <-> Catechol [cytosol] | several | - | - | -
CBItonex: Cobinamide transport via ton system (extermal) | Cobinamide [extracellular space] + H+ [periplasm] -> Cobinamide [periplasm] + H+ [cytosol] | several | - | PP_0525 and (exbB [PP_5306] and exbD [PP_5307] and tonB [PP_5308]) | -
CBIuabcpp: Cobinamide transport via ABC system (uptake, periplasm) | ATP [cytosol] + Cobinamide [periplasm] + H2O [cytosol] -> ADP [cytosol] + Cobinamide [cytosol] + H+ [cytosol] + Phosphate [cytosol] | several | 3.6.3.33 | (PP_0524 and hmuV [PP_4687] and PP_4688) or (PP_0524 and PP_2417 and PP_2416) | -
CBL1tonex: Cob(1)alamin transport via ton system (extermal) | Cob(I)alamin [extracellular space] + H+ [periplasm] -> Cob(I)alamin [periplasm] + H+ [cytosol] | several | - | PP_0525 and (exbB [PP_5306] and exbD [PP_5307] and tonB [PP_5308]) | -
CBL1abcpp: Cob(1)alamin transport via ABC system (periplasm) | ATP [cytosol] + Cob(I)alamin [periplasm] + H2O [cytosol] -> ADP [cytosol] + Cob(I)alamin [cytosol] + H+ [cytosol] + Phosphate [cytosol] | several | 3.6.3.33 | (PP_0524 and hmuV [PP_4687] and PP_4688) or (PP_0524 and PP_2417 and PP_2416) | -
CELLS: Cellulose synthase  UDP forming | H2O [cytosol] + 4 UDPglucose [cytosol] -> Cellulose (n=4 repeating units) [periplasm] + 4 H+ [cytosol] + 4 UDP [cytosol] | several | - | bcsA [PP_2635] and bcsB [PP_2636] and PP_2638 | -
CELLex: Cellulose export system | Cellulose (n=4 repeating units) [periplasm] -> Cellulose (n=4 repeating units) [extracellular space] | several | - | - | -
CGLYtex: L-Cysteinylglycine transport via diffusion (extracellular to periplasm) | Cys Gly [extracellular space] <-> Cys Gly [periplasm] | several | - | opdP [PP_0883] | -
CGLYabcpp: L-Cysteinylglycine (Cys-Gly) transport via ABC system (periplasm) | ATP [cytosol] + Cys Gly [periplasm] + H2O [cytosol] -> ADP [cytosol] + Cys Gly [cytosol] + H+ [cytosol] + Phosphate [cytosol] | several | - | (dppA-I [PP_0882] or dppA-II [PP_0884] or dppA-III [PP_0885]) and dppB [PP_0881] and dppC [PP_0880] and dppD [PP_0879] and dppF [PP_0878] | -
CHLtex: Choline transport via diffusion (extracellular to periplasm) | Choline [extracellular space] <-> Choline [periplasm] | several | - | - | -
CHLabcpp: Choline transport via ABC system (periplasm) | ATP [cytosol] + Choline [periplasm] + H2O [cytosol] -> ADP [cytosol] + Choline [cytosol] + H+ [cytosol] + Phosphate [cytosol] | several | - | (yehX [PP_0868] and (yehW [PP_0869] or PP_0871) and PP_0870) or (cbcV [PP_0294] and cbcW [PP_0295] and cbcX [PP_0296]) | -
CHOLt4ipp: Choline  sodium cotransport | Choline [periplasm] + Sodium [periplasm] -> Choline [cytosol] + Sodium [cytosol] | several | - | betT-I [PP_5061] or betT-II [PP_0229] or betT-III [PP_3957] or PP_5374 | -
CHOLS_ex: CHOLS LPAREN ex RPAREN | Choline sulfate [extracellular space] <-> Choline sulfate [periplasm] | several | - | - | -
CHOLSabc: Choline sulfate ABC transporter | ATP [cytosol] + Choline sulfate [periplasm] + H2O [cytosol] -> ADP [cytosol] + Choline sulfate [cytosol] + H+ [cytosol] + Phosphate [cytosol] | several | - | (PP_0075 and PP_0076) or (yehX [PP_0868] and (yehW [PP_0869] or PP_0871) and PP_0870) | -
CREATtex: Creatine transport via diffusion  extracellular to periplasm | Creatine cytosol [extracellular space] <-> Creatine cytosol [periplasm] | several | - | - | -
CREATtpp: Creatine transport via proton symport  reversible  periplasm | Creatine cytosol [periplasm] + H+ [periplasm] <-> Creatine cytosol [cytosol] + H+ [cytosol] | several | - | PP_3666 | -
CRNtex: L-carnitine transport via diffusion (extracellular to periplasm) | L-Carnitine [extracellular space] <-> L-Carnitine [periplasm] | several | - | - | -
CRNabcpp: L-carnitine transport via ABC system (periplasm) | ATP [cytosol] + L-Carnitine [periplasm] + H2O [cytosol] -> ADP [cytosol] + L-Carnitine [cytosol] + H+ [cytosol] + Phosphate [cytosol] | several | - | (yehX [PP_0868] and (yehW [PP_0869] or PP_0871) and PP_0870) or (caiX [PP_0304] and cbcV [PP_0294] and cbcW [PP_0295]) | -
CRO2tex: Cromite transport via diffusion  extracellular to periplasm | Chromite [extracellular space] <-> Chromite [periplasm] | several | - | - | -
CRO2tpp: Chromite transport   periplasm to  cytoplasm | Chromite [periplasm] -> Chromite [cytosol] | several | - | - | -
CRO2t3pp: Chromite transport out via proton antiport  cytoplasm to periplasm | Chromite [cytosol] + H+ [periplasm] -> Chromite [periplasm] + H+ [cytosol] | several | - | PP_2556 | -
CRO4tex: Cromate transport via diffusion (extracellular to periplasm) | Chromate [extracellular space] <-> Chromate [periplasm] | several | - | - | -
CRO4abcpp: Chromate transport via ABC system (periplasm) | ATP [cytosol] + Chromate [periplasm] + H2O [cytosol] -> ADP [cytosol] + Chromate [cytosol] + H+ [cytosol] + Phosphate [cytosol] | several | - | (cysA [PP_5168] and sbp-II [PP_5171] and cysU [PP_5170] and cysW [PP_5169]) or (cysA [PP_5168] and cysU [PP_5170] and cysW [PP_5169] and sbp-I [PP_4305]) | -
CRO4t3pp: Chromate transport out via proton antiport (cytoplasm to periplasm) | Chromate [cytosol] + H+ [periplasm] -> Chromate [periplasm] + H+ [cytosol] | several | - | PP_2556 | -
CRTNtex: Creatinine transport via diffusion  extracellular to periplasm | Creatinine [extracellular space] <-> Creatinine [periplasm] | several | - | - | -
CRTNtpp: Cretinine transport via proton symport  reversible  periplasm | Creatinine [periplasm] + H+ [periplasm] <-> Creatinine [cytosol] + H+ [cytosol] | several | - | - | -